Relations of Homo sapiens ZNF451-AS1 in Comparative Toxicogenomics Database, through Pathway Commons

ZNF451-AS1 is affected by acrylamide [PMID 32763439]; formaldehyde [PMID 27905399]; methylisothiazolinone [PMID 31629900].